Relations of Homo sapiens PEX12 in Comparative Toxicogenomics Database, through Pathway Commons

PEX12 is affected by Lactic Acid [PMID 30851411]; aristolochic acid A [PMID 33212167]; cyclosporin A [PMID 25562108, 27989131]; doxorubicin [PMID 29803840]; formaldehyde [PMID 23649840]; iron dichloride [PMID 35984750]; methyl methanesulfonate [PMID 23649840, 26011545]; paracetamol [PMID 21420995].